L-arginine biosynthesis in Geobacter sulfurreducens (strain ATCC 51573 / DSM 12127 / PCA)

Class: Amino-acid biosynthesis

Sub-pathway: L-arginine from L-ornithine and carbamoyl phosphate
Step 1 of 3: Ornithine carbamoyltransferase, gene argF (GSU0152), UniProt Q74GU2, EC 2.1.3.3
  carbamoyl phosphate + L-ornithine = L-citrulline + phosphate + H(+) [RHEA:19513]
  Location: Cytoplasm
  Evidence for the pathway: by sequence model
Step 2 of 3: Argininosuccinate synthase, gene argG (GSU0153), UniProt P61523, EC 6.3.4.5
  L-citrulline + L-aspartate + ATP = 2-(N(omega)-L-arginino)succinate + AMP + diphosphate + H(+) [RHEA:10932]
  Location: Cytoplasm
  Evidence for the pathway: by sequence model
Step 3 of 3: Argininosuccinate lyase, gene argH (GSU0156), UniProt Q74GT9, EC 4.3.2.1
  2-(N(omega)-L-arginino)succinate = fumarate + L-arginine [RHEA:24020]
  Location: Cytoplasm
  Evidence for the pathway: by sequence model

Sub-pathway: L-ornithine and N-acetyl-L-glutamate from L-glutamate and N(2)-acetyl-L-ornithine (cyclic)
Step 1 of 1: Arginine biosynthesis bifunctional protein ArgJ, gene argJ (GSU2049), UniProt P62061, EC 2.3.1.35, 2.3.1.1
  N(2)-acetyl-L-ornithine + L-glutamate = N-acetyl-L-glutamate + L-ornithine [RHEA:15349]
  L-glutamate + acetyl-CoA = N-acetyl-L-glutamate + CoA + H(+) [RHEA:24292]
  Location: Cytoplasm
  Function: Catalyzes two activities which are involved in the cyclic version of arginine biosynthesis: the synthesis of N-acetylglutamate from glutamate and acetyl-CoA as the acetyl donor, and of ornithine by transacetylation between N(2)-acetylornithine and glutamate.
  Evidence for the pathway: by sequence model

Sub-pathway: N(2)-acetyl-L-ornithine from L-glutamate
Step 1 of 4: Arginine biosynthesis bifunctional protein ArgJ, gene argJ (GSU2049), UniProt P62061, EC 2.3.1.35, 2.3.1.1
  N(2)-acetyl-L-ornithine + L-glutamate = N-acetyl-L-glutamate + L-ornithine [RHEA:15349]
  L-glutamate + acetyl-CoA = N-acetyl-L-glutamate + CoA + H(+) [RHEA:24292]
  Location: Cytoplasm
  Evidence for the pathway: by sequence model
Step 2 of 4: Acetylglutamate kinase, gene argB (GSU0150), UniProt Q74GU4, EC 2.7.2.8
  N-acetyl-L-glutamate + ATP = N-acetyl-L-glutamyl 5-phosphate + ADP [RHEA:14629]
  Location: Cytoplasm
  Function: Catalyzes the ATP-dependent phosphorylation of N-acetyl-L-glutamate.
  Evidence for the pathway: by sequence model
Step 3 of 4: N-acetyl-gamma-glutamyl-phosphate reductase, gene argC (GSU2874), UniProt Q748X6, EC 1.2.1.38
  N-acetyl-L-glutamate 5-semialdehyde + phosphate + NADP(+) = N-acetyl-L-glutamyl 5-phosphate + NADPH + H(+) [RHEA:21588]
  Location: Cytoplasm
  Evidence for the pathway: by sequence model
